MNXR108415: L-rhamnonate hydro-lyase

Reaction: L-rhamnonate (MNXM2248) = 2-dehydro-3-deoxy-L-rhamnonate (MNXM2319) + H2O (WATER)
Mass and charge balanced.
Compounds:
- L-rhamnonate (MNXM2248; chebi:58118), C6H11O6, charge -1, SMILES C[C@H](O)[C@H](O)[C@@H](O)[C@@H](O)C(=O)[O-]
- 2-dehydro-3-deoxy-L-rhamnonate (MNXM2319; chebi:58371), C6H9O5, charge -1, SMILES C[C@H](O)[C@H](O)CC(=O)C(=O)[O-]
- H2O (WATER; mnx:WATER), H2O, charge 0, SMILES [H]O[H]
EC numbers: 4.2.1.90 (L-rhamnonate dehydratase)

The same reaction in each source database:
- KEGG R03774 (L-rhamnonate hydro-lyase): L-Rhamnonate <=> 2-Dehydro-3-deoxy-L-rhamnonate + H2O
- MetaCyc L-RHAMNONATE-DEHYDRATASE-RXN: L-rhamnonate => H2O + 2-dehydro-3-deoxy-L-rhamnonate
- Rhea 23080: L-rhamnonate = 2-dehydro-3-deoxy-L-rhamnonate + H2O
- ModelSEED rxn02676 (L-Rhamnonate hydro-lyase; L-rhamnonate dehydratase; L-rhamnonate hydro-lyase; L-rhamnonate hydro-lyase (2-dehydro-3-deoxy-L-rhamnonate-forming); R03774): L-Rhamnonate = H2O + 2-Dehydro-3-deoxy-L-rhamnonate
